KIFBP (KIAA1279)
Signalling relations curated in SPIKE. Organism: Homo sapiens.

Interacts with: CEP76 (Y2H) [PMID 16189514, 17145710]; ZNF670 (IP) [PMID 16189514, 16713569]; DOK2 (IP) [PMID 16189514, 16713569]; SAP18 (Y2H) [PMID 17145710, 17353931]; DPEP1 (IP) [PMID 16189514, 16713569]; PLEKHF1 (IP) [PMID 16189514, 16713569]; KIFC1 (IP) [PMID 16713569]; HBP1 (IP) [PMID 16713569]; GSTK1 (Y2H) [PMID 17145710, 17353931]; ATXN2 (IP) [PMID 16713569]; PTP4A3 (Y2H) [PMID 17145710, 17353931]; ZNF638 (IP) [PMID 16189514, 16713569]; RGR (IP) [PMID 16189514, 16713569]